Participants:
- phloretin: CHEBI:17276; formula C15H14O5, charge 0; SMILES O=C(CCc1ccc(O)cc1)c1c(O)cc(O)cc1O
- ATP [ATP(4−)]: CHEBI:30616; formula C10H12N5O13P3, charge -4; SMILES Nc1ncnc2c1ncn2[C@@H]1O[C@H](COP(=O)([O-])OP(=O)([O-])OP(=O)([O-])[O-])[C@@H](O)[C@H]1O
- H2O [water]: CHEBI:15377; formula H2O, charge 0; SMILES O
- phloretin 4'-O-phosphate [phloretin 4'-O-phosphate(2-)]: CHEBI:747544; formula C15H13O8P, charge -2
- AMP [adenosine 5'-monophosphate(2−)]: CHEBI:456215; formula C10H12N5O7P, charge -2; SMILES Nc1ncnc2c1ncn2[C@@H]1O[C@H](COP(=O)([O-])[O-])[C@@H](O)[C@H]1O
- phosphate [hydrogenphosphate]: CHEBI:43474; formula HO4P, charge -2; SMILES O=P([O-])([O-])O
- 2 x H(+) [hydron]: CHEBI:15378; formula H, charge 1; SMILES [H+]
Status: approved, chemically balanced.

These participants make up RHEA:88035: phloretin + ATP + H2O = phloretin 4'-O-phosphate + AMP + phosphate + 2 H(+)
Comment: Published in: Hsu, C., Tsai, H.Y., Chen, S.D., Chang, C.F. and Su, N.W. Molecular insights into a promiscuous dikinase catalyzing monophosphorylation of structurally diverse natural polyphenols. ACS Catalysis 15 (2025) 13179–13191. DOI:10.1021/acscatal.5c03147
